Possible Homo sapiens genes, matched automatically to the figure's text: PIK3R6, MTOR, PIK3CB, PIK3CG, PIK3CA, JUN, PIK3CD, PIK3R5, FOXO1, PIK3R3, AKT2, PIK3R4, AKT3, AKT1

Caption: A schematic diagram of FOXO1-mediated miR-3188-mTOR-p-PI3K/AKT-c-Jun signaling feedback loop in NSCLC.
Paper: MiR-3188 Inhibits Non-small Cell Lung Cancer Cell Proliferation Through FOXO1-Mediated mTOR-p-PI3K/AKT-c-JUN Signaling Pathway. Chunyan Wang, et al. Front Pharmacol. 2018;9:1362. PMC6297856, F6
Pathway figure: Schematic diagram of FOXO1-mediated miR-3188-mTOR-p-PI3K/AKT-c-Jun signaling feedback loop in NSCLC
